Caption: Biosynthetic hypothesis for cylindrocyclophane assembly.
Paper: Using Chemical Knowledge to Uncover New Biological Function: Discovery of the Cylindrocyclophane Biosynthetic Pathway. Hitomi Nakamura, et al. Synlett. ;24(12):1464-1470. PMC6853628, S5
Pathway figure: Biosynthetic hypothesis for cylindrocyclophane assembly
